Polypeptide chain elongation in Anaplasma phagocytophilum (strain HZ)

Class: Protein biosynthesis

Member: Elongation factor P, gene efp (APH_0547), UniProt Q2GKG2
  Location: Cytoplasm
  Function: Involved in peptide bond synthesis. Stimulates efficient translation and peptide-bond synthesis on native or reconstituted 70S ribosomes in vitro. Probably functions indirectly by altering the affinity of the ribosome for aminoacyl-tRNA, thus increasing their reactivity as acceptors for peptidyl transferase.
  Evidence for the pathway: by sequence model
